O-phospho-L-seryl-tRNASecs (cpd27700) in ModelSEED biochemistry

formula C31H39N12O26P4R, charge -4; SMILES *OP(=O)([O-])OC[C@H]1O[C@@H](n2ccc(N)nc2=O)[C@H](O)[C@@H]1OP(=O)([O-])OC[C@H]1O[C@@H](n2ccc(N)nc2=O)[C@H](O)[C@@H]1OP(=O)([O-])OC[C@H]1O[C@@H](n2cnc3c(N)ncnc32)[C@H](OC(=O)[C@@H]([NH3+])COP(=O)([O-])[O-])[C@@H]1O

Synonyms: an O-phospho-L-seryl-[tRNASec]; an O-phosphoseryl-[tRNA(Sec)]; an O-phosphoseryl-[tRNAsec]; an O-phosphoseryl-tRNA[Ser]Sec

MetaCyc O-phospho-L-seryl-tRNASecs

Formed in:
- ATP + L-seryl-SEC-tRNAs <=> ADP + O-phospho-L-seryl-tRNASecs (rxn20823, EC 2.7.1.164)
Consumed in:
- 2 H+ + Selenophosphate + O-phospho-L-seryl-tRNASecs <=> PPi + Charged-SEC-tRNAs (rxn20824, EC 2.9.1.2)
- H2O + H+ + Selenophosphate + O-phospho-L-seryl-tRNASecs <=> 2 Phosphate + Charged-SEC-tRNAs (rxn44103, EC 2.9.1.2)